Curated chemical-gene interactions, Comparative Toxicogenomics Database
Organism: Homo sapiens

The compound results in decreased activity of protein:
- GGPS1 (PMID 17208200)

Compound: digeranyl bisphosphonate (MeSH C518651)
